hydroxymethylpyrimidine phosphate (cpd29955) in ModelSEED biochemistry

Formed in:
- ATP + Toxopyrimidine <=> ADP + hydroxymethylpyrimidine phosphate (rxn33503, EC 2.7.1.49)
Consumed in:
- ATP + hydroxymethylpyrimidine phosphate <=> ADP + 4-amino-5-hydroxymethyl-2-methylpyrimidine-pyrophosphate (rxn32320, EC 2.7.4.7)